Main steps in the trafficking of the signaling protein Hh
Hedgehog, Patched and Dispatched near the basement. Juan Pablo Couso. Proc Natl Acad Sci U S A. 2011 Aug 2;108(31):12565-12566. PMC3150914, Fig. 1

Main steps in the trafficking of the signaling protein Hh. The Hh protein is expressed in the sending cell (on the left) and undergoes posttranslational modifications, particularly cleavage and the addition of palmitic acid and cholesterol (1). This lipid-coated form of Hh is secreted by the apical surface, but perhaps because of its high affinity for membranes, it is retained there (2). The Hh protein is subsequently internalized in endocytic vesicles, a process that requires the proteins Shi (Dynamin) and several members of the Rab family (3). In an internal vesicular compartment, most likely early endosomes, Hh binds the 12 transmembrane-pass protein Dispatched (Disp), which drives Hh to the basolateral plasma membrane (4). There, direct protein interactions between Disp, Ihog, and the glypican protein Dally-like (Dlp) lead to the release of Hh to the intercellular space, perhaps as part of a complex or a specialized type of extracellular vesicle (5). At the plasma membrane of the receiving cell (on the right), the Hh protein binds its receptor, the seven transmembrane protein Patched (Ptc) (6). This binding activates the Hh signaling pathway in the receiving cell, leading to the posttranslational activation of the Ci transcription factor (7). In turn, Ci activation leads to the expression of Hh target genes, such as collier, dpp, and ptc itself. Finally, binding by Ptc leads to internalization and degradation of the Hh protein in the receiving cell.
